Plus-end directed sliding movement
Type: phenotype
Organism: Homo sapiens
Identifier: SIGNOR-PH216

Curated causal relations that act on it:
1. KIF11 (Kinesin-like protein KIF11) up-regulates Plus-end directed sliding movement (phenotype) (indirect).
  Evidence (PMID 19773780; Homo sapiens): In general, N-kinesins and C-kinesins drive microtubule plus end- and minus end-directed motilities, respectively, and M-kinesins depolymerize microtubules1,9 (Box 1). Forty-five genes that encode kinesin superfamily proteins (also known as KIFs) have been discovered in the mouse and human genomes. KIFs are molecular motors that directionally transport various cargos, including membranous organelles, protein complexes and mRNAs, along the microtubule system.
2. KIF14 (Kinesin-like protein KIF14) up-regulates Plus-end directed sliding movement (phenotype) (indirect).
  Evidence (PMID 19773780; Homo sapiens): In general, N-kinesins and C-kinesins drive microtubule plus end- and minus end-directed motilities, respectively, and M-kinesins depolymerize microtubules1,9 (Box 1). Forty-five genes that encode kinesin superfamily proteins (also known as KIFs) have been discovered in the mouse and human genomes. KIFs are molecular motors that directionally transport various cargos, including membranous organelles, protein complexes and mRNAs, along the microtubule system.
3. KIF16B (Kinesin-like protein KIF16B) up-regulates Plus-end directed sliding movement (phenotype) (indirect).
  Evidence (PMID 19773780; Homo sapiens): In general, N-kinesins and C-kinesins drive microtubule plus end- and minus end-directed motilities, respectively, and M-kinesins depolymerize microtubules1,9 (Box 1). Forty-five genes that encode kinesin superfamily proteins (also known as KIFs) have been discovered in the mouse and human genomes. KIFs are molecular motors that directionally transport various cargos, including membranous organelles, protein complexes and mRNAs, along the microtubule system.
4. KIF17 (Kinesin-like protein KIF17) up-regulates Plus-end directed sliding movement (phenotype) (indirect).
  Evidence (PMID 19773780; Homo sapiens): In general, N-kinesins and C-kinesins drive microtubule plus end- and minus end-directed motilities, respectively, and M-kinesins depolymerize microtubules1,9 (Box 1). Forty-five genes that encode kinesin superfamily proteins (also known as KIFs) have been discovered in the mouse and human genomes. KIFs are molecular motors that directionally transport various cargos, including membranous organelles, protein complexes and mRNAs, along the microtubule system.
5. KIF18A (Kinesin-like protein KIF18A) up-regulates Plus-end directed sliding movement (phenotype) (indirect).
  Evidence (PMID 19773780; Homo sapiens): In general, N-kinesins and C-kinesins drive microtubule plus end- and minus end-directed motilities, respectively, and M-kinesins depolymerize microtubules1,9 (Box 1). Forty-five genes that encode kinesin superfamily proteins (also known as KIFs) have been discovered in the mouse and human genomes. KIFs are molecular motors that directionally transport various cargos, including membranous organelles, protein complexes and mRNAs, along the microtubule system.
6. KIF18B (Kinesin-like protein KIF18B) up-regulates Plus-end directed sliding movement (phenotype) (indirect).
  Evidence (PMID 19773780; Homo sapiens): In general, N-kinesins and C-kinesins drive microtubule plus end- and minus end-directed motilities, respectively, and M-kinesins depolymerize microtubules1,9 (Box 1). Forty-five genes that encode kinesin superfamily proteins (also known as KIFs) have been discovered in the mouse and human genomes. KIFs are molecular motors that directionally transport various cargos, including membranous organelles, protein complexes and mRNAs, along the microtubule system.
7. KIF19 (Kinesin-like protein KIF19) up-regulates Plus-end directed sliding movement (phenotype) (indirect).
  Evidence (PMID 19773780; Homo sapiens): In general, N-kinesins and C-kinesins drive microtubule plus end- and minus end-directed motilities, respectively, and M-kinesins depolymerize microtubules1,9 (Box 1). Forty-five genes that encode kinesin superfamily proteins (also known as KIFs) have been discovered in the mouse and human genomes. KIFs are molecular motors that directionally transport various cargos, including membranous organelles, protein complexes and mRNAs, along the microtubule system.
8. KIF1A (Kinesin-like protein KIF1A) up-regulates Plus-end directed sliding movement (phenotype) (indirect).
  Evidence (PMID 19773780; Homo sapiens): In general, N-kinesins and C-kinesins drive microtubule plus end- and minus end-directed motilities, respectively, and M-kinesins depolymerize microtubules1,9 (Box 1). Forty-five genes that encode kinesin superfamily proteins (also known as KIFs) have been discovered in the mouse and human genomes. KIFs are molecular motors that directionally transport various cargos, including membranous organelles, protein complexes and mRNAs, along the microtubule system.
9. KIF1B (Kinesin-like protein KIF1B) up-regulates Plus-end directed sliding movement (phenotype) (indirect).
  Evidence (PMID 19773780; Homo sapiens): In general, N-kinesins and C-kinesins drive microtubule plus end- and minus end-directed motilities, respectively, and M-kinesins depolymerize microtubules1,9 (Box 1). Forty-five genes that encode kinesin superfamily proteins (also known as KIFs) have been discovered in the mouse and human genomes. KIFs are molecular motors that directionally transport various cargos, including membranous organelles, protein complexes and mRNAs, along the microtubule system.
10. KIF1C (Kinesin-like protein KIF1C) up-regulates Plus-end directed sliding movement (phenotype) (indirect).
  Evidence (PMID 19773780; Homo sapiens): In general, N-kinesins and C-kinesins drive microtubule plus end- and minus end-directed motilities, respectively, and M-kinesins depolymerize microtubules1,9 (Box 1). Forty-five genes that encode kinesin superfamily proteins (also known as KIFs) have been discovered in the mouse and human genomes. KIFs are molecular motors that directionally transport various cargos, including membranous organelles, protein complexes and mRNAs, along the microtubule system.
11. KIF20B (Kinesin-like protein KIF20B) up-regulates Plus-end directed sliding movement (phenotype) (indirect).
  Evidence (PMID 19773780; Homo sapiens): In general, N-kinesins and C-kinesins drive microtubule plus end- and minus end-directed motilities, respectively, and M-kinesins depolymerize microtubules1,9 (Box 1). Forty-five genes that encode kinesin superfamily proteins (also known as KIFs) have been discovered in the mouse and human genomes. KIFs are molecular motors that directionally transport various cargos, including membranous organelles, protein complexes and mRNAs, along the microtubule system.
12. KIF21B (Kinesin-like protein KIF21B) up-regulates Plus-end directed sliding movement (phenotype) (indirect).
  Evidence (PMID 28290984; Homo sapiens): In this study, we showed that KIF21B is a highly processive MT plus-end directed motor, which can potently induce pausing of MT plus ends. This activity depends on several regions of this large motor protein.
13. KIF2C (Kinesin-like protein KIF2C) up-regulates Plus-end directed sliding movement (phenotype) (indirect).
  Evidence (PMID 19773780; Homo sapiens): In general, N-kinesins and C-kinesins drive microtubule plus end- and minus end-directed motilities, respectively, and M-kinesins depolymerize microtubules1,9 (Box 1). Forty-five genes that encode kinesin superfamily proteins (also known as KIFs) have been discovered in the mouse and human genomes. KIFs are molecular motors that directionally transport various cargos, including membranous organelles, protein complexes and mRNAs, along the microtubule system.
14. KIF3A (Kinesin-like protein KIF3A) up-regulates Plus-end directed sliding movement (phenotype) (indirect).
  Evidence (PMID 19773780; Homo sapiens): In general, N-kinesins and C-kinesins drive microtubule plus end- and minus end-directed motilities, respectively, and M-kinesins depolymerize microtubules1,9 (Box 1). Forty-five genes that encode kinesin superfamily proteins (also known as KIFs) have been discovered in the mouse and human genomes. KIFs are molecular motors that directionally transport various cargos, including membranous organelles, protein complexes and mRNAs, along the microtubule system.
15. KIF3B (Kinesin-like protein KIF3B) up-regulates Plus-end directed sliding movement (phenotype) (indirect).
  Evidence (PMID 28290984; Homo sapiens): In general, N-kinesins and C-kinesins drive microtubule plus end- and minus end-directed motilities, respectively, and M-kinesins depolymerize microtubules1,9 (Box 1). Forty-five genes that encode kinesin superfamily proteins (also known as KIFs) have been discovered in the mouse and human genomes. KIFs are molecular motors that directionally transport various cargos, including membranous organelles, protein complexes and mRNAs, along the microtubule system.
16. KIF5A (Kinesin heavy chain isoform 5A) up-regulates Plus-end directed sliding movement (phenotype) (indirect).
  Evidence (PMID 19773780; Homo sapiens): In general, N-kinesins and C-kinesins drive microtubule plus end- and minus end-directed motilities, respectively, and M-kinesins depolymerize microtubules1,9 (Box 1). Forty-five genes that encode kinesin superfamily proteins (also known as KIFs) have been discovered in the mouse and human genomes. KIFs are molecular motors that directionally transport various cargos, including membranous organelles, protein complexes and mRNAs, along the microtubule system.
17. KIF5B (Kinesin-1 heavy chain) up-regulates Plus-end directed sliding movement (phenotype) (indirect).
  Evidence (PMID 19773780; Homo sapiens): In general, N-kinesins and C-kinesins drive microtubule plus end- and minus end-directed motilities, respectively, and M-kinesins depolymerize microtubules1,9 (Box 1). Forty-five genes that encode kinesin superfamily proteins (also known as KIFs) have been discovered in the mouse and human genomes. KIFs are molecular motors that directionally transport various cargos, including membranous organelles, protein complexes and mRNAs, along the microtubule system.
18. KIF5C (Kinesin heavy chain isoform 5C) up-regulates Plus-end directed sliding movement (phenotype) (indirect).
  Evidence (PMID 19773780; Homo sapiens): In general, N-kinesins and C-kinesins drive microtubule plus end- and minus end-directed motilities, respectively, and M-kinesins depolymerize microtubules1,9 (Box 1). Forty-five genes that encode kinesin superfamily proteins (also known as KIFs) have been discovered in the mouse and human genomes. KIFs are molecular motors that directionally transport various cargos, including membranous organelles, protein complexes and mRNAs, along the microtubule system.